Pathway: CTP biosynthesis via de novo pathway
Organism: Mycolicibacterium smegmatis (strain ATCC 700084 / mc(2)155) (Mycobacterium smegmatis)

Class: Pyrimidine metabolism

Sub-pathway: UDP from UMP (UMPK route)
Step 1 of 1: Uridylate kinase, gene pyrH (MSMEG_2540), UniProt A0QVD9, EC 2.7.4.22
  UMP + ATP = UDP + ADP [RHEA:24400]
  Regulation: Inhibited by UTP.
  Location: Cytoplasm
  Function: Catalyzes the reversible phosphorylation of UMP to UDP.
  Evidence for the pathway: by sequence model

Sub-pathway: CTP from UDP
Step 2 of 2: CTP synthase, gene pyrG (MSMEG_3746), UniProt A0QYQ7, EC 6.3.4.2
  UTP + L-glutamine + ATP + H2O = CTP + L-glutamate + ADP + phosphate + 2 H(+) [RHEA:26426]
  L-glutamine + H2O = L-glutamate + NH4(+) [RHEA:15889]
  UTP + NH4(+) + ATP = CTP + ADP + phosphate + 2 H(+) [RHEA:16597]
  Regulation: Allosterically activated by GTP, when glutamine is the substrate; GTP has no effect on the reaction when ammonia is the substrate. The allosteric effector GTP functions by stabilizing the protein conformation that binds the tetrahedral intermediate(s) formed during glutamine hydrolysis. Inhibited by the product CTP, via allosteric rather than competitive inhibition.
  Function: Catalyzes the ATP-dependent amination of UTP to CTP with either L-glutamine or ammonia as the source of nitrogen. Regulates intracellular CTP levels through interactions with the four ribonucleotide triphosphates.
  Evidence for the pathway: by sequence model
